Production of kistamicin intermediates in A
Kistamicin biosynthesis reveals the biosynthetic requirements for production of highly crosslinked glycopeptide antibiotics. Anja Greule, et al. Nat Commun. 2019;10:2613. PMC6565677, F2

Production of kistamicin intermediates in A. parvosata WT and Δoxy mutants. a A. parvosata wildtype (WT) produces kistamicin A, a tricyclic heptapeptide. b A. parvosata ΔoxyA (ΔkisN) produces several intermediates from kistamicin biosynthesis, including monocyclic hexa-/heptapeptides and different bicyclic hexapeptides (all structures contain the Tyr-6/ Hpg-4 C-O-D crosslink but display alternate off pathway cyclisation at the peptide N-terminus). c A. parvosata ΔoxyC (ΔkisO) produces only the linear hexa-/heptapeptide intermediates from kistamicin biosynthesis
